Pathway figure: Benzoic Acid and Its Hydroxylated Derivatives Suppress Early Blight of Tomato (Alternaria solani) via the Induction of Salicylic Acid Biosynthesis and Enzymatic and Nonenzymatic Antioxidant Defense Machinery
Paper: Benzoic Acid and Its Hydroxylated Derivatives Suppress Early Blight of Tomato (Alternaria solani) via the Induction of Salicylic Acid Biosynthesis and Enzymatic and Nonenzymatic Antioxidant Defense Machinery. Yasser Nehela, et al. J Fungi (Basel). 2021 Aug;7(8):663. PMC8400885, F10
Text mining of the figure suggests these Homo sapiens genes: CAT, WNK3, NPR1

Caption: Schematic representation of a hypothetical model for the potential defensive roles of benzoic acid (BA) and its hydroxylated derivatives, ρ-hydroxybenzoic acid (HBA) and protocatechuic acid (PCA), in tomato against A. solani. Briefly, BA and its hydroxylated derivatives attenuate the harmful effect of A. solani on tomato plants via a complex multilayered defense system that includes: (i) BA and its hydroxylated derivatives (HBA and PCA) might have potent antifungal activity against A. solani. (ii) BA and its derivatives neutralize and maintain ROS homeostasis within infected leaves via the induction of multilayered antioxidative machinery that includes enzymatic (include POX, PPO, CAT, APXs, and SODs) and non-enzymatic (phenolics, flavonoids, and carotenoids) antioxidant defenses. (iii) BA and its hydroxylated derivatives induce the SA-mediated pathway, which is implicated in ROS homeostasis and associated with defense response for fungal phytopathogens to reduce disease development (disease severity and AUDPC). The SA-mediated defense relies on two major components. The first component includes SA and its biosynthetic genes (PALs, AOs, and ICS), whereas the second component includes pathogenesis-related proteins (SlPR-1, SlPR1a2, SlPRB1-2, SlPR4, SlPR5, SlPR6), nonexpressor of pathogenesis-related protein 1 (SlNPR1), and salicylic acid-binding protein (SlSABP2). Solid lines with arrows represent positive reactions, whereas blunt-ended dotted lines indicate negative regulation. For more details and the full names and abbreviations, see the main text.
